Functional diversity of the tasiR‐ARF pathway in specific contexts
The tasiR‐ARF pathway in plants: origin, functions, and interplay of miR‐390, tasiRNAs and ARF3
. B. A. López‐Ruiz, et al. Plant Biol (Stuttg). 2025 Dec 12;28(2). PMC12884037, F4

Functional diversity of the tasiR‐ARF pathway in specific contexts. The triangles indicate a demonstrated inverse relationship of the tasiR‐ARF pathway components as described in the literature
